arachidonate 12-lipoxygenase
KEGG ortholog K00458
Symbol: ALOX12
EC: 1.13.11.31

Reactions catalysed
  Arachidonate + Oxygen <=> 12(S)-HPETE (R01596)

Pathways
  Arachidonic acid metabolism (map00590)
  Metabolic pathways (map01100)
  Serotonergic synapse (map04726)
  Inflammatory mediator regulation of TRP channels (map04750)

Functional classification
  Enzymes > 1. Oxidoreductases > 1.13  Acting on single donors with incorporation of molecular oxygen (oxygenases) > 1.13.11  With incorporation of two atoms of oxygen > 1.13.11.31  arachidonate 12-lipoxygenase

Genes in model organisms
  Homo sapiens (human): ALOX12
  Mus musculus (house mouse): Alox12, Alox12e
  Rattus norvegicus (rat): Alox12, Alox12e
  Danio rerio (zebrafish): alox12

Cross-references
  GO: 0004052

References
  Yoshimoto T et al. Molecular cloning and expression of human arachidonate 12-lipoxygenase. Biochem Biophys Res Commun 172:1230-5 (1990) PMID:2244907
  Yoshimoto T and Takahashi Y. Arachidonate 12-lipoxygenases. Prostaglandins Other Lipid Mediat 68-69:245-62 (2002) doi:10.1016/S0090-6980(02)00034-5
